Equation: streptothricin D + H2O = streptothricin D acid
Left side:
- streptothricin D [streptothricin D(5+)]: CHEBI:60829; formula C31H63N12O10, charge 5; SMILES NC(=O)O[C@@H]1[C@@H](O)[C@@H](NC(=O)C[C@@H]([NH3+])CCCNC(=O)C[C@@H]([NH3+])CCCNC(=O)C[C@@H]([NH3+])CCC[NH3+])[C@H](/[NH+]=C2\N[C@@H]3[C@H](O)CNC(=O)[C@H]3N2)O[C@@H]1CO
- H2O [water]: CHEBI:15377; formula H2O, charge 0; SMILES O
Right side:
- streptothricin D acid [streptothricin D acid (pH 7.3)]: CHEBI:60839; formula C31H65N12O11, charge 5; SMILES NC(=O)O[C@@H]1[C@@H](O)[C@@H](NC(=O)C[C@@H]([NH3+])CCCNC(=O)C[C@@H]([NH3+])CCCNC(=O)C[C@@H]([NH3+])CCC[NH3+])[C@H](/[NH+]=C2\N[C@H]([C@H](O)C[NH3+])[C@@H](C(=O)[O-])N2)O[C@@H]1CO
Reaction SMILES (left to right): [H][C@]12N/C(=[NH+]/[C@@H]3O[C@H](CO)[C@H](OC(N)=O)[C@@H](O)[C@H]3NC(=O)C[C@@H]([NH3+])CCCNC(=O)C[C@@H]([NH3+])CCCNC(=O)C[C@@H]([NH3+])CCC[NH3+])N[C@]1([H])[C@H](O)CNC2=O.[H]O[H]>>[H][C@]1(C(=O)[O-])N/C(=[NH+]/[C@@H]2O[C@H](CO)[C@H](OC(N)=O)[C@@H](O)[C@H]2NC(=O)C[C@@H]([NH3+])CCCNC(=O)C[C@@H]([NH3+])CCCNC(=O)C[C@@H]([NH3+])CCC[NH3+])N[C@]1([H])[C@H](O)C[NH3+]
Status: approved, chemically balanced.

Literature: PMID:19897889, PMID:16641084

Enzyme classification: EC 3.5.2.19, streptothricin hydrolase
Cross-references: MetaCyc RXN-11753
Rhea entry RHEA:28142.
